Rgs14 (MGI:MGI:1859709)
Organism: Mus musculus
Type: Gene Ontology causal activity model

Annotated activities:
- Rgs14 has GTPase activator activity [author statement supported by traceable reference: PMID 11342430]
- Rgs14 acts causally upstream of or within G protein-coupled receptor signaling pathway [author statement supported by traceable reference: PMID 11342430]
- Rgs14 acts causally upstream of or within mitotic cell cycle [mutant phenotype: PMID 15525537]
Other statements:
- Rgs14 (located in nucleus) [direct assay: PMID 15525537]
- Rgs14 (located in spindle) [direct assay: PMID 15525537]